MNXR164413: phylloquinone omega-hydroxylase

Reaction: phylloquinone + 3 a reduced flavin + 3 O2 = 3 an oxidized flavin + omega-carboxyphylloquinone + 4 H2O
Not balanced or not checked.
Compounds:
- phylloquinone (MNXM1364296; chebi:18067), C31H46O2, charge 0, SMILES CC1=C(C/C=C(\C)CCC[C@H](C)CCC[C@H](C)CCCC(C)C)C(=O)C2=C(C=CC=C2)C1=O
- a reduced flavin (MNXM728238; chebi:62787), C12H11N4O2*, charge 0, SMILES [*]N1C2=CC(C)=C(C)C=C2NC2=C1NC(=O)NC2=O
- O2 (MNXM735438; chebi:15379), O2, charge 0, SMILES O=O
- an oxidized flavin (MNXM729100; chebi:60531), C12H8N4O2*, charge -1, SMILES [*]N1C2=CC(C)=C(C)C=C2N=C2C(=O)[N-]C(=O)N=C21
- omega-carboxyphylloquinone (MNXM819054; metacycM:CPD-21320), C31H43O4, charge -1, SMILES CC1=C(C/C=C(\C)CCCC(C)CCCC(C)CCCC(C)C(=O)[O-])C(=O)C2=C(C=CC=C2)C1=O
- H2O (WATER; mnx:WATER), H2O, charge 0, SMILES [H]O[H]
EC numbers: 1.14.14.78 (phylloquinone omega-hydroxylase)

The same reaction in each source database:
- MetaCyc RXN-19684: phylloquinone + 3 a reduced [NADPH-hemoprotein reductase] + 3 dioxygen => omega-carboxyphylloquinone + 3 an oxidized [NADPH-hemoprotein reductase] + 4 H2O + H+
